Ortholog: integrase
KEGG ortholog K14059
Symbol: int

## Functional classification
- KEGG Orthology (KO) > Not Included in Pathway or Brite > Unclassified: genetic information processing > Replication and repair

## Genes in model organisms
- Escherichia coli K-12 MG1655: intR

## Cross-references
- COG: COG0582
